Functional mechanism of the Notch signaling pathway
Crosstalk between the Notch signaling pathway and non-coding RNAs in gastrointestinal cancers. Yangyang Pan, et al. Oncol Lett. 2018 Jan;15(1):31-40. PMC5738678, F1

Functional mechanism of the Notch signaling pathway. (A) The Notch extracellular domain comes into contact with Notch ligands including JAG1,2 and DLL1, 3 and 4; (B) The NICD is then released via disintegrin- and metalloproteinase-dependent cleavage at the S2 site at the extracellular position of the membrane-spanning domain; (C) Intramembranous γ-secretase-dependent cleavage then occurs at the S3 site to transport NICD into the nucleus. (D) In the nucleus, NICD interacts with cell-specific factors CSL and Mastermind to form a ternary complex and bind Notch target genes to promote their transcription. JAG1, Jagged1; JAG2, Jagged2; DLL, delta like canonical Notch ligand; NICD, Notch intracellular domain; CSL, CBF-1, suppressor of hairless, lag 1.

Text mining of the figure suggests these Homo sapiens genes: NOTCH4, NOTCH1, NOTCH3, DLL4, DLL1, DLL3, JAG2, JAG1
